SH3BP2: pathway-derived functional interactions
Reactome functional interaction network. Organism: Homo sapiens.

SH3BP2 is acted on by [activation] PTPN6.
SH3BP2 is functionally linked, without direction, to [same complex, shared input] CD247, CD3D, CD3E, CD3G, CD4, HLA-DRA, HLA-DRB1, LCK, TRAV3, TRB, ZAP70.